Interleukin-1 beta (IL1B, UniProt P01584)

Organism: Homo sapiens

Regulation:
hypoxia-inducible factor-1α activates (+) Interleukin-1 beta

Function:
Potent proinflammatory cytokine. Initially discovered as the major endogenous pyrogen, induces prostaglandin synthesis, neutrophil influx and activation, T-cell activation and cytokine production, B-cell activation and antibody production, and fibroblast proliferation and collagen production. Promotes Th17 differentiation of T-cells. Synergizes with IL12/interleukin-12 to induce IFNG synthesis from T-helper 1 (Th1) cells (PubMed:10653850).